Category: Keratin
Organism: Homo sapiens
Source: UniProt keyword, keyword

Members (160):
- KRT1, KRT10, KRT12, KRT13, KRT14, KRT15, KRT16, KRT17, KRT18, KRT19, KRT2, KRT20, KRT222, KRT23, KRT24, KRT25, KRT26, KRT27, KRT28, KRT3, KRT31, KRT32, KRT33A, KRT33B, KRT34, KRT35, KRT36, KRT37, KRT38, KRT39, KRT4, KRT40, KRT5, KRT6A, KRT6B, KRT6C, KRT7, KRT71, KRT72, KRT73, KRT74, KRT75, KRT76, KRT77, KRT78, KRT79, KRT8, KRT80, KRT81, KRT82
- KRT83, KRT84, KRT85, KRT86, KRT87P, KRT9, KRTAP1-1, KRTAP1-3, KRTAP1-4, KRTAP1-5, KRTAP10-1, KRTAP10-10, KRTAP10-11, KRTAP10-12, KRTAP10-2, KRTAP10-3, KRTAP10-4, KRTAP10-5, KRTAP10-6, KRTAP10-7, KRTAP10-8, KRTAP10-9, KRTAP11-1, KRTAP12-1, KRTAP12-2, KRTAP12-3, KRTAP12-4, KRTAP13-1, KRTAP13-2, KRTAP13-3, KRTAP13-4, KRTAP15-1, KRTAP16-1, KRTAP17-1, KRTAP19-1, KRTAP19-2, KRTAP19-3, KRTAP19-4, KRTAP19-5, KRTAP19-6, KRTAP19-7, KRTAP19-8, KRTAP2-1, KRTAP2-2, KRTAP2-3, KRTAP2-4, KRTAP20-1, KRTAP20-2, KRTAP20-3, KRTAP20-4
- KRTAP21-1, KRTAP21-2, KRTAP21-3, KRTAP22-1, KRTAP22-2, KRTAP23-1, KRTAP24-1, KRTAP25-1, KRTAP26-1, KRTAP27-1, KRTAP29-1, KRTAP3-1, KRTAP3-2, KRTAP3-3, KRTAP4-1, KRTAP4-11, KRTAP4-12, KRTAP4-16, KRTAP4-2, KRTAP4-3, KRTAP4-4, KRTAP4-5, KRTAP4-6, KRTAP4-7, KRTAP4-8, KRTAP4-9, KRTAP5-1, KRTAP5-10, KRTAP5-11, KRTAP5-2, KRTAP5-3, KRTAP5-4, KRTAP5-5, KRTAP5-6, KRTAP5-7, KRTAP5-8, KRTAP5-9, KRTAP6-1, KRTAP6-2, KRTAP6-3, KRTAP7-1, KRTAP8-1, KRTAP9-1, KRTAP9-2, KRTAP9-3, KRTAP9-4, KRTAP9-6, KRTAP9-7, KRTAP9-8, KRTAP9-9
- SCYGR1, SCYGR10, SCYGR2, SCYGR3, SCYGR4, SCYGR5, SCYGR6, SCYGR7, SCYGR8, SCYGR9